GMP biosynthesis in Staphylococcus aureus (strain bovine RF122 / ET3-1)

Class: Purine metabolism

Sub-pathway: GMP from XMP (L-Gln route)
Step 1 of 1: GMP synthase [glutamine-hydrolyzing], gene guaA (SAB0341), UniProt Q2YVL5, EC 6.3.5.2
  XMP + L-glutamine + ATP + H2O = GMP + L-glutamate + AMP + diphosphate + 2 H(+) [RHEA:11680]
  Evidence for the pathway: by sequence model
